# (1,6-Anhydro-GlcNAc)1 (GlcNAc)4
KEGG glycan G07045

## Properties
* Mass: 1016
* Composition: (1,6-Anhydro-GlcNAc)1 (GlcNAc)4

## Cross-references
* CCSD
* :
* 21247
